Curated chemical-gene interactions, Comparative Toxicogenomics Database
Organism: Rattus norvegicus

Interactions in context:
- [the compound binds to and results in increased activity of PPARG protein] inhibits the reaction [Manganese results in increased chemical synthesis of Nitric Oxide] (PMID 18041089)

Compound: 1,1-bis(3'-indolyl)-1-(4-trifluoromethylphenyl)methane (MeSH C492909)
